mitochondrial NADPH production (yeast) (MetaCyc pathway; reactions matched in BKMS-react)

- 2-oxoaldehyde dehydrogenase (NAD+) (EC 1.2.1.23); aldehyde dehydrogenase (NAD+) (EC 1.2.1.3) [Homo sapiens ALDH1A1, ALDH1B1, ALDH3A2, ALDH3B2, ALDH7A1, ALDH9A1, ALDH2; Mus musculus Aldh1a1, Aldh1a7, Aldh1b1, Aldh3a2, Aldh3b2, Aldh3b3, Aldh7a1, Aldh9a1, Aldh2; Saccharomyces cerevisiae S288C ALD2, ALD3, HFD1; Arabidopsis thaliana ALDH22A1, ALDH2B4, ALDH2B7, ALDH2C4, ALDH3F1, ALDH3H1, ALDH3I1, ALDH7B4; Bacillus subtilis subsp. subtilis str. 168 ywdH, aldX, dhaS, aldY]; aldehyde dehydrogenase [NAD(P)+] (EC 1.2.1.5) [Homo sapiens ALDH3A1, ALDH3B1; Mus musculus Aldh3a1, Aldh3b1; Saccharomyces cerevisiae S288C ALD4]: an aldehyde + NAD+ + H2O = a carboxylate + NADH + H+
   note: general reaction   NADP+ (ec 1.2.1.5, see R00634); natural substrates
   ids: KEGG R00538; MetaCyc ALDEHYDE-DEHYDROGENASE-NADORNOP+-RXN_WOP,ALDHDEHYDROG-RXN; BRENDA BR33735
- aldehyde dehydrogenase (NADP+) (EC 1.2.1.4) [Saccharomyces cerevisiae S288C ALD5, ALD6; Escherichia coli K-12 aldB]; aldehyde dehydrogenase [NAD(P)+] (EC 1.2.1.5) [Homo sapiens ALDH3A1, ALDH3B1; Mus musculus Aldh3a1, Aldh3b1; Saccharomyces cerevisiae S288C ALD4]: an aldehyde + NADP+ + H2O = a carboxylate + NADPH + H+
   note: general reaction   NAD+ (ec 1.2.1.5, see R00538); natural substrates
   ids: KEGG R00634; MetaCyc ALDEHYDE-DEHYDROGENASE-NADORNOP+-RXN,ALDEHYDE-DEHYDROGENASE-NADP+-RXN; BRENDA BR33740
- NADH:ubiquinone reductase (H+-translocating) (EC 7.1.1.2) [Homo sapiens NDUFS1, NDUFS2, NDUFS3, NDUFS7, NDUFS8, NDUFV1, NDUFV2, MT-ND1, MT-ND2, MT-ND3, MT-ND4L, MT-ND4; Mus musculus Ndufs1, Ndufs2, Ndufs3, Ndufs7, Ndufs8, Ndufv1, Ndufv2, Mtnd1, mt-Nd2, mt-Nd3, Mtnd4l, Mtnd4; Arabidopsis thaliana At1g79010, At1g16700, EMB1467, NAD7, NAD9, At5g11770, At5g08530, At4g02580, ND1, ND2, ND3, ND4L; Bacillus subtilis subsp. subtilis str. 168 ahpF]; NADH:ubiquinone reductase (Na+-transporting) (EC 7.2.1.1); NADPH dehydrogenase (quinone) (EC 1.6.5.10) [Homo sapiens CBR3, CBR4; Mus musculus Cbr3, Cbr4; Escherichia coli K-12 mdaB, nfsA]; NADH dehydrogenase (quinone) (EC 1.6.5.11); NAD(P)H dehydrogenase (quinone) (EC 1.6.5.2) [Homo sapiens NQO1; Mus musculus Nqo1; Escherichia coli K-12 chrR, kefF, kefG, nfsB, wrbA, qorB; Arabidopsis thaliana FQR1, At4g27270, At4g36750, At5g58800, NQR]; NADH:quinone reductase (non-electrogenic) (EC 1.6.5.9) [Saccharomyces cerevisiae S288C NDE1, NDE2, NDI1; Escherichia coli K-12 ndh; Arabidopsis thaliana NDA1, NDA2, NDB1, NDB2, NDB3, NDB4, NDC1]; NADH dehydrogenase (EC 1.6.99.3); dihydrolipoyl dehydrogenase (EC 1.8.1.4) [Homo sapiens DLD; Mus musculus Dld; Saccharomyces cerevisiae S288C LPD1; Escherichia coli K-12 lpdA; Arabidopsis thaliana LPD1, LPD2; Bacillus subtilis subsp. subtilis str. 168 pdhD, bfmBC, acoL]; alcohol dehydrogenase (EC 1.1.1.1) [Homo sapiens ADH1A, ADH1B, ADH1C, ADH6, ADH7, ADH5; Mus musculus Adh1, Adh7, Adh5; Saccharomyces cerevisiae S288C ADH1, ADH2, ADH3, ADH4, ADH5, SFA1; Escherichia coli K-12 yiaY, adhE, adhP, eutG, frmA; Arabidopsis thaliana ADH1, At1g22430, At1g22440, At1g32780, At1g64710, At4g22110, At5g24760, At5g42250, ADH2]: NADH + ubiquinone + 6 H+[side 1] = NAD+ + ubiquinol + 7 H+[side 2]
   note: natural substrates, multi-step reaction
   ids: KEGG R02163; MetaCyc NADH-DEHYDROG-A-RXN,RXN0-5330; SABIO-RK 11397,566; BRENDA BR36921,BS377313
- NAD+ kinase (EC 2.7.1.23) [Homo sapiens NADK2, NADK; Mus musculus Nadk2, Nadk; Saccharomyces cerevisiae S288C UTR1; Escherichia coli K-12 nadK; Arabidopsis thaliana NADK1, NADK2, NADKC; Bacillus subtilis subsp. subtilis str. 168 ppnKA, nadK2]; NAD+ 3'-kinase (EC 2.7.1.236);  (EC 2.7.1.M29): ATP + NAD+ = ADP + NADP+
   note: natural substrates
   ids: KEGG R00104; MetaCyc NAD-KIN-RXN,RXN-22703; SABIO-RK 47; BRENDA BR47763,BR53427
- NAD+ kinase (EC 2.7.1.23) [Homo sapiens NADK2, NADK; Mus musculus Nadk2, Nadk; Saccharomyces cerevisiae S288C UTR1; Escherichia coli K-12 nadK; Arabidopsis thaliana NADK1, NADK2, NADKC; Bacillus subtilis subsp. subtilis str. 168 ppnKA, nadK2]; NADH kinase (EC 2.7.1.86) [Saccharomyces cerevisiae S288C POS5, YEF1; Arabidopsis thaliana NADK3, NADK1];  (EC 2.7.1.M29): ATP + NADH = ADP + NADPH
   note: natural substrates
   ids: KEGG R00105; MetaCyc NADH-KINASE-RXN; SABIO-RK 685; BRENDA BR47811
Gene names in square brackets are Swiss-Prot proteins with that EC number.